One subsystem of iAM_Pk459, a genome-scale metabolic model of Plasmodium knowlesi strain H: 2 reactions and 1 gene.
The model file names no subsystems; reactions are grouped by the subsystem or pathway that their identifiers have in BiGG, VMH, KEGG or MetaCyc, so a group may be only a fragment of its pathway.

1. N acetylglucosamine 6 phosphate synthase, EC 2.3.1.4
   Acetyl-CoA + D-Glucosamine 6-phosphate ⇌ N-Acetyl-D-glucosamine 6-phosphate + CoA + H+  (cytosol)

2. Phosphoacetylglucosamine mutase, EC 5.4.2.3
   N-Acetyl-D-glucosamine 6-phosphate ⇌ N-Acetyl-D-glucosamine 1-phosphate  (cytosol)
   Genes: PKNH_0927900

Subsystem: Aminosugars metabolism